Reaction: NAD+ + Coenzyme A + Hexanal <-> NADH + H+ + Hexanoyl-CoA (SABIO-RK)
MetaNetX Reaction: MNXR130104

Clostridium acetobutylicum: butanal dehydrogenase (EC 1.2.1.57).
  Coenzyme A + NAD+ + Hexanal => NADH + Hexanoyl-CoA + H+; pH 9, 25 °C; concentration(NAD+) 0.001 M, concentration(unknown compound) 0.0025 to 0.25 mg/ml, concentration(Coenzyme A) 0.0002 M, Km(Hexanal) 0.00037 M, concentration(Hexanal) 0 to 0.01 M, Vmax 1.025e-08 mol/s